EC 1.3.1.18: kynurenate-7,8-dihydrodiol dehydrogenase (BRENDA)
Reaction: 7,8-Dihydro-7,8-dihydroxykynurenate + NAD+ = 7,8-Dihydroxykynurenate + NADH + H+
Class: Oxidoreductases > Acting on the CH-CH group of donors > With NAD+ or NADP+ as acceptor
Synonyms: 7,8-dihydroxykynurenic acid 7,8-diol dehydrogenase, dehydrogenase, 7,8-dihydro-7,8-dihydroxykynurenate, kynurenate 7,8-dihydrodiol dehydrogenase
KEGG pathways: Tryptophan metabolism
MetaCyc pathways: L-tryptophan degradation XI (mammalian, via kynurenine)

Protein:
- ATCC 11299b; Pseudomonas fluorescens [Taniuchi 1963]

Substrates and products:
- 7,8-dihydro-7,8-dihydroxykynurenate + NAD+ => 7,8-dihydroxykynurenate + NADH; Pseudomonas fluorescens [Taniuchi 1963]

Cofactors:
- NAD+; Pseudomonas fluorescens [Taniuchi 1963]

Temperature optimum:
- 23 °C (assay at); Pseudomonas fluorescens [Taniuchi 1963]

Purification:
- partial; Pseudomonas fluorescens [Taniuchi 1963]

References:
[Taniuchi 1963] Taniuchi, H.; Hayaishi, O. Studies on the metabolism of kynurenic acid (1963), J. Biol. Chem., 238, 283-293.